BioModels MODEL1006230027: vanBeek2007_OxPhos_HeartMuscleCells

Publication: PMID 17581855

This a model from the article:
Adenine nucleotide-creatine-phosphate module in myocardial metabolic system explains fast phase of dynamic regulation of oxidative phosphorylation.
van Beek JH. Am J Physiol Cell Physiol 2007 Sep;293(3):C815-29 17581855 ,
Abstract:
Computational models of a large metabolic system can be assembled from modules that represent a biological function emerging from interaction of a small subset of molecules. A "skeleton model" is tested here for a module that regulates the first phase of dynamic adaptation of oxidative phosphorylation (OxPhos) to demand in heart muscle cells. The model contains only diffusion, mitochondrial outer membrane (MOM) permeation, and two isoforms of creatine kinase (CK), in cytosol and mitochondrial intermembrane space (IMS), respectively. The communication with two neighboring modules occurs via stimulation of mitochondrial ATP production by ADP and P(i) from the IMS and via time-varying cytosolic ATP hydrolysis during contraction. Assuming normal cytosolic diffusion and high MOM permeability for ADP, the response time of OxPhos (t(mito); generalized time constant) to steps in cardiac pacing rate is predicted to be 2.4 s. In contrast, with low MOM permeability, t(mito) is predicted to be 15 s. An optimized MOM permeability of 21 mum/s gives t(mito) = 3.7 s, in agreement with experiments on rabbit heart with blocked glycolytic ATP synthesis. The model correctly predicts a lower t(mito) if CK activity is reduced by 98%. Among others, the following predictions result from the model analysis: 1) CK activity buffers large ADP oscillations; 2) ATP production is pulsatile in beating heart, although it adapts slowly to demand with "time constant" approximately 14 heartbeats; 3) if the muscle isoform of CK is overexpressed, OxPhos reacts slower to changing workload; and 4) if mitochondrial CK is overexpressed, OxPhos reacts faster.
This model was taken from the CellML repository and automatically converted to SBML.
The original model was: van Beek JH. (2007) - version=1.0
The original CellML model was created by:
Catherine Lloyd
The University of Auckland


Rules and equations
- d(ATP_cyt)/dt = (J_diff_ATP - (J_hyd + J_CKMM)) / V_cyt
- d(ADP_cyt)/dt = (J_diff_ADP + J_hyd + J_CKMM) / V_cyt
- d(PCr_cyt)/dt = (J_diff_PCr + J_CKMM) / V_cyt
- d(Cr_cyt)/dt = (J_diff_Cr - J_CKMM) / V_cyt
- d(Pi_cyt)/dt = (J_diff_Pi + J_hyd) / V_cyt
- d(ATP_ims)/dt = (J_syn - (J_diff_ATP + J_CKMi)) / V_ims
- d(ADP_ims)/dt = (J_CKMi - (J_syn + J_diff_ADP)) / V_ims
- d(PCr_ims)/dt = (J_CKMi - J_diff_PCr) / V_ims
- d(Cr_ims)/dt = (-(J_CKMi + J_diff_Cr)) / V_ims
- d(Pi_ims)/dt = (-(J_syn + J_diff_Pi)) / V_ims
- J_CKMM = (Vmax_MM_f * ATP_cyt * Cr_cyt / (Kia_J_CKMM * Kb_J_CKMM) - Vmax_MM_b * ADP_cyt * PCr_cyt / (Kic_J_CKMM * Kd_J_CKMM)) / Den_MMCK
- Den_MMCK = 1 + Cr_cyt / Kib_J_CKMM + PCr_cyt / Kid_J_CKMM + ATP_cyt * (1 / Kia_J_CKMM + Cr_cyt / (Kia_J_CKMM * Kb_J_CKMM)) + ADP_cyt * (1 / Kic_J_CKMM + PCr_cyt / (Kid_J_CKMM * Kc_J_CKMM) + Cr_cyt / (Kic_J_CKMM * KIb_J_CKMM))
- Kc_J_CKMM = Kic_J_CKMM * Kd_J_CKMM / Kid_J_CKMM
- KIb_J_CKMM = Kib_J_CKMM
- J_CKMi = (Vmax_Mi_f * ATP_ims * Cr_ims / (Kia_J_CKMi * Kb_J_CKMi) - Vmax_Mi_b * ADP_ims * PCr_ims / (Kic_J_CKMi * Kd_J_CKMi)) / Den_MiCK
- Den_MiCK = 1 + Cr_ims / Kib_J_CKMi + PCr_ims / Kid_J_CKMi + ATP_ims * (1 / Kia_J_CKMi + Cr_ims / (Kia_J_CKMi * Kb_J_CKMi)) + ADP_ims * (1 / Kic_J_CKMi + PCr_ims / (Kid_J_CKMi * Kc_J_CKMi) + Cr_ims / (Kic_J_CKMi * KIb_J_CKMi))
- Kc_J_CKMi = Kic_J_CKMi * Kd_J_CKMi / Kid_J_CKMi
- KIb_J_CKMi = Kib_J_CKMi
- t_cycle_1 = 60 / freq_1
- t_cycle_2 = 60 / freq_2
- duration_1 = nb_of_cycles_1 * t_cycle_1
- ltime = {time - t_cycle_1 * floor(time / t_cycle_1) if time <= duration_1; otherwise time - duration_1 - t_cycle_2 * floor((time - duration_1) / t_cycle_2)}
- t_cycle = {t_cycle_1 if time <= duration_1; otherwise t_cycle_2}
- H_ATPmax = {6 * J_hyd_basis_1 if time <= duration_1; otherwise 6 * J_hyd_basis_2}
- J_hyd = {H_ATPmax * ltime / t_cycle * 6 if ltime >= 0 and ltime < 1 / 6 * t_cycle; H_ATPmax * (1 - 6 * (ltime / t_cycle - 1 / 6)) if ltime >= 1 / 6 * t_cycle and ltime < 1 / 3 * t_cycle; 0 if ltime >= 1 / 3 * t_cycle and ltime < t_cycle}
- J_syn = V_max_syn * ADP_ims * Pi_ims / (KPi * KADP * Den_syn)
- Den_syn = 1 + ADP_ims / KADP + Pi_ims / KPi + ADP_ims * Pi_ims / (KADP * KPi)
- J_diff_ATP = PS_tot_ATP * (ATP_ims - ATP_cyt)
- J_diff_ADP = PS_tot_ADP * (ADP_ims - ADP_cyt)
- J_diff_PCr = PS_tot_PCr * (PCr_ims - PCr_cyt)
- J_diff_Cr = PS_tot_Cr * (Cr_ims - Cr_cyt)
- J_diff_Pi = PS_tot_Pi * (Pi_ims - Pi_cyt)

Parameters
ATP_cyt = 5912.77; ADP_cyt = 64; PCr_cyt = 5000; Cr_cyt = 10500; Pi_cyt = 913; ATP_ims = 5912.77; ADP_ims = 39; PCr_ims = 5000; Cr_ims = 10500; Pi_ims = 910; Kia_J_CKMM (Kia) = 900; Kb_J_CKMM (Kb) = 15500
Kib_J_CKMM (Kib) = 34900; Kic_J_CKMM (Kic) = 222.4; Kd_J_CKMM (Kd) = 1670; Kid_J_CKMM (Kid) = 4730; Vmax_MM_f = 11440; Vmax_MM_b = 48040; Kia_J_CKMi (Kia) = 750; Kb_J_CKMi (Kb) = 5200; Kib_J_CKMi (Kib) = 28800; Kic_J_CKMi (Kic) = 204.8; Kd_J_CKMi (Kd) = 500; Kid_J_CKMi (Kid) = 1600
Vmax_Mi_f = 882; Vmax_Mi_b = 3704; J_hyd_basis_1 = 486.5; J_hyd_basis_2 = 627.6; freq_1 = 135; freq_2 = 220; nb_of_cycles_1 = 5; KPi = 800; KADP = 25; V_max_syn = 15040; PS_tot_ATP = 13.3; PS_tot_ADP = 13.3
PS_tot_PCr = 155; PS_tot_Cr = 155; PS_tot_Pi = 194; V_cyt = 0.75; V_ims = 0.0625